Model involving mid1ip1l Drer
GO-CAM causal activity model. Organism: Danio rerio.
Gene products: mid1ip1l

Activities:
1. activity of mid1ip1l [mutant phenotype: PMID 29724756]
   is causally upstream of or within step 2 (regulation of ribonucleoprotein complex localization) [mutant phenotype: PMID 29724756]
2. regulation of ribonucleoprotein complex localization
   ends in: cleavage furrow [PMID 29724756]